Pathway figure: PDE4B signaling interactions highlight novel opportunities for combined therapeutic approaches in DLBCL
Paper: Rational combined targeting of phosphodiesterase 4B and SYK in DLBCL. Sang-Woo Kim, et al. Blood. 2009 Jun 11;113(24):6153-6160. PMC2699235, F6
Automatic matches of the figure's words to Homo sapiens gene names (unchecked): SYK, PIK3CA, PDE4A, PIK3R3, PIK3R5, PDE4B, PIK3R4, PDE4C, PIK3CG, PIK3R6, PIK3CB, PDE4D, PIK3CD

Caption: PDE4B signaling interactions highlight novel opportunities for combined therapeutic approaches in DLBCL. We showed that in normal and malignant B-lymphocytes cAMP, at least in part via down-modulation of the tyrosine kinase SYK, inhibits the PI3K/AKT/mTOR pathway, thus curtailing cell proliferation and inducing apoptosis. As PDE4B inactivates cAMP, it abrogates these growth inhibitory effects, and in subsets of DLBCL, it may contribute to the abnormally elevated activity of SYK and PI3K/AKT/mTOR. Pharmacologic inhibition of PDE4B should restore the intracellular levels of cAMP, reestablish growth suppression and apoptosis, and potentially improve the efficacy of various agents that impinge on this pathway. Indeed, in proof-of-principle experiments, we showed that genetic modulation of PDE4B increase the effectiveness of a SYK inhibitor. This concept is timely and its clinical implementation a realistic goal as exemplified by availability of series of relevant compounds already in clinical trials for lymphomas (http://clinicaltrials.gov/).
